EC 1.13.11.33: arachidonate 15-lipoxygenase (BRENDA) (part 7 of 9)
Reaction: arachidonate + O2 = (5Z,8Z,11Z,13E)-(15S)-15-hydroperoxyicosa-5,8,11,13-tetraenoate

Rai, G.; Kenyon, V.; Jadhav, A.; Schultz, L.; Armstrong, M.; Jameson, J.B.; Hoobler, E.; Leister, W.; Simeonov, A.; Holman, T.R.; Maloney, D.J. Discovery of potent and selective inhibitors of human reticulocyte 15-lipoxygenase-1 (2010), J. Med. Chem., 53, 7392-7404.
Organisms: Homo sapiens
Ki: 0.00001 mM for 4-[[5-(naphthalen-1-yl)-1,3,4-oxadiazol-2-yl]sulfanyl]but-2-yn-1-yl 4-[(trifluoromethyl)sulfanyl]benzoate (Ki less than 0.00001 mM, apparent value, in 25 mM HEPES buffer (pH 7.5), 0.01% (v/v) Triton X-100, at 23°C); 0.00001 mM for 4-[[5-(naphthalen-1-yl)-1,3,4-oxadiazol-2-yl]sulfanyl]but-2-yn-1-yl 4-(difluoromethoxy)benzoate (Ki less than 0.00001 mM, apparent value, in 25 mM HEPES buffer (pH 7.5), 0.01% (v/v) Triton X-100, at 23°C); 0.00001 mM for 4-[[5-(naphthalen-1-yl)-1,3,4-oxadiazol-2-yl]sulfanyl]but-2-yn-1-yl 4-(trifluoromethoxy)benzoate (Ki less than 0.00001 mM, apparent value, in 25 mM HEPES buffer (pH 7.5), 0.01% (v/v) Triton X-100, at 23°C); 0.00001 mM for 4-[[5-(naphthalen-1-yl)-1,3,4-oxadiazol-2-yl]sulfanyl]but-2-yn-1-yl 4-(trifluoromethyl)benzoate (Ki less than 0.00001 mM, apparent value, in 25 mM HEPES buffer (pH 7.5), 0.01% (v/v) Triton X-100, at 23°C); 0.00001 mM for 4-[[5-(naphthalen-2-yl)-1,3,4-oxadiazol-2-yl]sulfanyl]but-2-yn-1-yl 4-fluorobenzoate (Ki less than 0.00001 mM, apparent value, in 25 mM HEPES buffer (pH 7.5), 0.01% (v/v) Triton X-100, at 23°C); 0.000015 mM for 4-[[5-(naphthalen-1-yl)-1,3,4-oxadiazol-2-yl]sulfanyl]but-2-yn-1-yl 4-(triazan-2-yl)benzoate (apparent value, in 25 mM HEPES buffer (pH 7.5), 0.01% (v/v) Triton X-100, at 23°C); 0.000015 mM for 4-(5-(naphthalen-1-yl)-1,3,4-oxadiazol-2-ylthio)but-2-ynyl-benzofuran-2-carboxylate (apparent value, in 25 mM HEPES buffer (pH 7.5), 0.01% (v/v) Triton X-100, at 23°C); 0.000016 mM for 4-[[5-(naphthalen-1-yl)-1,3,4-oxadiazol-2-yl]sulfanyl]but-2-yn-1-yl 3,4,5-trifluorobenzoate (apparent value, in 25 mM HEPES buffer (pH 7.5), 0.01% (v/v) Triton X-100, at 23°C); 0.000019 mM for 4-(5-(naphthalen-1-yl)-1,3,4-oxadiazol-2-ylthio)but-2-ynyl-thiophene-2-carboxylate (apparent value, in 25 mM HEPES buffer (pH 7.5), 0.01% (v/v) Triton X-100, at 23°C); 0.000022 mM for 4-[[5-(naphthalen-1-yl)-1,3,4-oxadiazol-2-yl]sulfanyl]but-2-yn-1-yl naphthalene-2-carboxylate (apparent value, in 25 mM HEPES buffer (pH 7.5), 0.01% (v/v) Triton X-100, at 23°C); 0.000023 mM for 4-(5-(1H-indol-2-yl)-1,3,4-oxadiazol-2-ylthio)but-2-ynyl-4-fluorobenzoate (apparent value, in 25 mM HEPES buffer (pH 7.5), 0.01% (v/v) Triton X-100, at 23°C); 0.000026 mM for 4-[[5-(naphthalen-1-yl)-1,3,4-oxadiazol-2-yl]sulfanyl]butyl 4-fluorobenzoate (apparent value, in 25 mM HEPES buffer (pH 7.5), 0.01% (v/v) Triton X-100, at 23°C); 0.000026 mM for 4-(5-phenyl-1,3,4-oxadiazol-2-ylthio)but-2-ynyl-4-fluorobenzoate (apparent value, in 25 mM HEPES buffer (pH 7.5), 0.01% (v/v) Triton X-100, at 23°C); 0.000027 mM for 4-[[5-(naphthalen-1-yl)-1,3,4-oxadiazol-2-yl]sulfanyl]but-2-yn-1-yl 3-(trifluoromethyl)benzoate (apparent value, in 25 mM HEPES buffer (pH 7.5), 0.01% (v/v) Triton X-100, at 23°C); 0.000031 mM for 4-[[5-(naphthalen-1-yl)-1,3,4-oxadiazol-2-yl]sulfanyl]but-2-yn-1-yl 3-chloro-1-benzothiophene-2-carboxylate (apparent value, in 25 mM HEPES buffer (pH 7.5), 0.01% (v/v) Triton X-100, at 23°C); 0.000033 mM for 4-[[5-(naphthalen-1-yl)-1,3,4-oxadiazol-2-yl]sulfanyl]but-2-yn-1-yl 4-(methylsulfonyl)benzoate (apparent value, in 25 mM HEPES buffer (pH 7.5), 0.01% (v/v) Triton X-100, at 23°C); 0.000043 mM for 4-(5-(2-fluorophenyl)-1,3,4-oxadiazol-2-ylthio)but-2-ynyl-4-fluorobenzoate (apparent value, in 25 mM HEPES buffer (pH 7.5), 0.01% (v/v) Triton X-100, at 23°C); 0.000057 mM for 4-(5-(2-chlorophenyl)-1,3,4-oxadiazol-2-ylthio)but-2-ynyl-4-fluorobenzoate (apparent value, in 25 mM HEPES buffer (pH 7.5), 0.01% (v/v) Triton X-100, at 23°C); 0.000076 mM for 4-(5-(naphthalen-1-yl)-1,3,4-oxadiazol-2-ylthio)but-2-ynyl-1H-indole-4-carboxylate (apparent value, in 25 mM HEPES buffer (pH 7.5), 0.01% (v/v) Triton X-100, at 23°C); 0.000081 mM for 4-(5-(2-methoxyphenyl)-1,3,4-oxadiazol-2-ylthio)but-2-ynyl-4-fluorobenzoate (apparent value, in 25 mM HEPES buffer (pH 7.5), 0.01% (v/v) Triton X-100, at 23°C); 0.000082 mM for 4-(5-(thiophen-2-yl)-1,3,4-oxadiazol-2-ylthio)but-2-ynyl-4-fluorobenzoate (apparent value, in 25 mM HEPES buffer (pH 7.5), 0.01% (v/v) Triton X-100, at 23°C)
Ki: 0.000085 mM for 4-[[5-(naphthalen-1-yl)-1,3,4-oxadiazol-2-yl]sulfanyl]but-2-yn-1-yl cyclobutanecarboxylate (apparent value, in 25 mM HEPES buffer (pH 7.5), 0.01% (v/v) Triton X-100, at 23°C); 0.0001 mM for 4-[[5-(naphthalen-1-yl)-1,3,4-oxadiazol-2-yl]sulfanyl]but-2-yn-1-yl 4-chloro-3-(trifluoromethyl)benzoate (apparent value, in 25 mM HEPES buffer (pH 7.5), 0.01% (v/v) Triton X-100, at 23°C); 0.00014 mM for 4-(5-(quinolin-5-yl)-1,3,4-oxadiazol-2-ylthio)but-2-ynyl-4-fluorobenzoate (apparent value, in 25 mM HEPES buffer (pH 7.5), 0.01% (v/v) Triton X-100, at 23°C); 0.00017 mM for 4-[[5-(naphthalen-1-yl)-1,3,4-oxadiazol-2-yl]sulfanyl]but-2-yn-1-yl furan-2-carboxylate (apparent value, in 25 mM HEPES buffer (pH 7.5), 0.01% (v/v) Triton X-100, at 23°C); 0.00027 mM for 4-[[5-(naphthalen-1-yl)-1,3,4-oxadiazol-2-yl]sulfanyl]but-2-yn-1-yl cyclopropanecarboxylate (apparent value, in 25 mM HEPES buffer (pH 7.5), 0.01% (v/v) Triton X-100, at 23°C); 0.00047 mM for 4-[[5-(naphthalen-1-yl)-1,3,4-oxadiazol-2-yl]sulfanyl]but-2-yn-1-yl 2-methoxybenzoate (apparent value, in 25 mM HEPES buffer (pH 7.5), 0.01% (v/v) Triton X-100, at 23°C); 0.0006 mM for 4-((5-(naphthalen-1-yl)-1,3,4-oxadiazol-2-ylthio)butyl)-4-fluorobenzoate (apparent value, in 25 mM HEPES buffer (pH 7.5), 0.01% (v/v) Triton X-100, at 23°C); 0.001 mM for 4-(5-(furan-2-yl)-1,3,4-oxadiazol-2-ylthio)but-2-ynyl-4-fluorobenzoate (apparent value, in 25 mM HEPES buffer (pH 7.5), 0.01% (v/v) Triton X-100, at 23°C); 0.0013 mM for 4-(5-(naphthalen-1-yl)-1,3,4-oxadiazol-2-ylamino)but-2-ynyl-thiophene-2-carboxylate (apparent value, in 25 mM HEPES buffer (pH 7.5), 0.01% (v/v) Triton X-100, at 23°C); 0.0014 mM for 4-[[5-(naphthalen-1-yl)-1,3,4-oxadiazol-2-yl]sulfanyl]but-2-yn-1-yl 1H-imidazole-4-carboxylate (apparent value, in 25 mM HEPES buffer (pH 7.5), 0.01% (v/v) Triton X-100, at 23°C); 0.002 mM for N-(4-(5-(naphthalen-1-yl)-1,3,4-oxadiazol)-2-ylthio)but-2-ynyl-thiophene-2-carboxamide (apparent value, in 25 mM HEPES buffer (pH 7.5), 0.01% (v/v) Triton X-100, at 23°C); 0.0035 mM for 4-(5-(naphthalen-1-yl)-1,3,4-oxadiazol-2-ylthio)but-2-yn-1-ol (apparent value, in 25 mM HEPES buffer (pH 7.5), 0.01% (v/v) Triton X-100, at 23°C); 0.07 mM for 4-((5-(naphthalen-1-yl)-1,3,4-oxadiazol-2-ylthio)methyl)-benzyl-4-fluorobenzoate (apparent value, Ki above 0.07 mM, in 25 mM HEPES buffer (pH 7.5), 0.01% (v/v) Triton X-100, at 23°C); 0.1 mM for 2-([4-[(4-fluorobenzyl)oxy]butyl]sulfanyl)-5-(naphthalen-1-yl)-1,3,4-oxadiazole (Ki above 0.1 mM, apparent value, in 25 mM HEPES buffer (pH 7.5), 0.01% (v/v) Triton X-100, at 23°C)
Source tissue: reticulocyte
Names used: 15-lipoxygenase-1; 15-LO-1

Magnusson, L.U.; Lundqvist, A.; Asp, J.; Synnergren, J.; Johansson, C.T.; Palmqvist, L.; Jeppsson, A.; Hulten, L.M. High expression of arachidonate 15-lipoxygenase and proinflammatory markers in human ischemic heart tissue (2012), Biochem. Biophys. Res. Commun., 424, 327-330.
Organisms: Homo sapiens
Expression: up-regulated (hypoxia increases ALOX15 in human muscle cells); up-regulated (ischemia of the heart leads to increased expression of ALOX15)
Source tissue: heart; skeletal muscle cell
Names used: 15-lipoxygenase; ALOX15B

Assadieskandar, A.; Amini, M.; Salehi, M.; Sadeghian, H.; Alimardani, M.; Sakhteman, A.; Nadri, H.; Shafiee, A. Synthesis and SAR study of 4,5-diaryl-1H-imidazole-2(3H)-thione derivatives, as potent 15-lipoxygenase inhibitors (2012), Bioorg. Med. Chem., 20, 7160-7166.
Organisms: Glycine max
Substrates and products: linoleic acid + O2 -> ?
Inhibitors (-): 4,5-bis(4-chlorophenyl)-1H-imidazole-2-thiol; 4,5-bis(4-fluorophenyl)-1H-imidazole-2-thiol; 4,5-bis(4-methoxyphenyl)-1H-imidazole-2-thiol; 4,5-diphenyl-1H-imidazole-2-thiol; 4-(4-chlorophenyl)-5-phenyl-1H-imidazole-2-thiol; 4-(4-methoxyphenyl)-5-phenyl-1H-imidazole-2-thiol; 4-[4-(dimethylamino)phenyl]-5-(4-methoxyphenyl)-1H-imidazole-2-thiol; 4-[4-(methylsulfanyl)phenyl]-5-phenyl-1H-imidazole-2-thiol; 5-(4-chlorophenyl)-4-(4-methoxyphenyl)-1H-imidazole-2-thiol; 5-(4-chlorophenyl)-4-(4-methoxyphenyl)-2-(methylsulfanyl)-1H-imidazole; 5-(4-chlorophenyl)-4-[4-(dimethylamino)phenyl]-1H-imidazole-2-thiol; 5-(4-chlorophenyl)-4-[4-(methylsulfanyl)phenyl]-1H-imidazole-2-thiol; 5-(4-fluorophenyl)-4-(4-methoxyphenyl)-1H-imidazole-2-thiol; 5-(4-fluorophenyl)-4-[4-(methylsulfanyl)phenyl]-1H-imidazole-2-thiol
IC50: 0.0047 mM for 5-(4-chlorophenyl)-4-(4-methoxyphenyl)-1H-imidazole-2-thiol (pH 7.0, temperature not specified in the publication); 0.0057 mM for 4-[4-(methylsulfanyl)phenyl]-5-phenyl-1H-imidazole-2-thiol (pH 7.0, temperature not specified in the publication); 0.0094 mM for 4-[4-(dimethylamino)phenyl]-5-(4-methoxyphenyl)-1H-imidazole-2-thiol (pH 7.0, temperature not specified in the publication); 0.011 mM for 5-(4-fluorophenyl)-4-(4-methoxyphenyl)-1H-imidazole-2-thiol (pH 7.0, temperature not specified in the publication); 0.0137 mM for 4-(4-methoxyphenyl)-5-phenyl-1H-imidazole-2-thiol (pH 7.0, temperature not specified in the publication); 0.0147 mM for 4,5-bis(4-methoxyphenyl)-1H-imidazole-2-thiol (pH 7.0, temperature not specified in the publication); 0.0152 mM for 4,5-diphenyl-1H-imidazole-2-thiol (pH 7.0, temperature not specified in the publication); 0.0197 mM for 5-(4-chlorophenyl)-4-[4-(methylsulfanyl)phenyl]-1H-imidazole-2-thiol (pH 7.0, temperature not specified in the publication); 0.0223 mM for 5-(4-chlorophenyl)-4-[4-(dimethylamino)phenyl]-1H-imidazole-2-thiol (pH 7.0, temperature not specified in the publication); 0.0234 mM for 4,5-bis(4-fluorophenyl)-1H-imidazole-2-thiol (pH 7.0, temperature not specified in the publication); 0.0249 mM for 4-(4-chlorophenyl)-5-phenyl-1H-imidazole-2-thiol (pH 7.0, temperature not specified in the publication); 0.062 mM for 4,5-bis(4-chlorophenyl)-1H-imidazole-2-thiol (pH 7.0, temperature not specified in the publication); 0.136 mM for 5-(4-fluorophenyl)-4-[4-(methylsulfanyl)phenyl]-1H-imidazole-2-thiol (pH 7.0, temperature not specified in the publication); 0.25 mM for 5-(4-chlorophenyl)-4-(4-methoxyphenyl)-2-(methylsulfanyl)-1H-imidazole (value above, pH 7.0, temperature not specified in the publication)
Names used: 15-LOX

Schurmann, K.; Anton, M.; Ivanov, I.; Richter, C.; Kuhn, H.; Walther, M. Molecular basis for the reduced catalytic activity of the naturally occurring T560M mutant of human 12/15-lipoxygenase that has been implicated in coronary artery disease (2011), J. Biol. Chem., 286, 23920-23927.
Organisms: Homo sapiens
Substrates and products: arachidonic acid + O2 -> ?
Variants: N287D (relative catalytic activity: 1.1% compared to wild-type 100%); N287L (relative catalytic activity: 0.5% compared to wild-type 100%); N287Q (relative catalytic activity: 3.9% compared to wild-type 100%); Q294L (relative catalytic activity: 0.6% compared to wild-type 100%); T560A (mutant shows strongly impaired catalytic activity, relative catalytic activity: 16.6% compared to wild-type 100%); T560M (mutant shows strongly impaired catalytic activity, relative catalytic activity: 3.8% compared to wild-type 100%); T560S (enzyme retains activity, relative catalytic activity: 70.7% compared to wild-type 100%)
Temperature optimum: 25 °C (assay at)
Cloning: expressed in Escherichia coli as a His-tagged fusion protein
Purification: using Ni-NTA chromatography
Names used: Alox15

Toledo, L.; Masgrau, L.; Lluch, J.M.; Gonzalez-Lafont, A. Substrate binding to mammalian 15-lipoxygenase (2011), J. Comput. Aided Mol. Des., 25, 825-835.
Organisms: Oryctolagus cuniculus
Substrates and products: arachidonic acid + O2 -> (15S)-hydroperoxy-(5Z,8Z,11Z,13E)-eicosatetraenoic acid (an atomic-level study of the binding modes of linoleic acid to rabbit reticulocyte 15-rLO-1 is presented. Results are compared with binding of arachidonic acid to 15-rLO-1. Linoleic acid seems to adapt more easily to the enzyme structure and differs from arachidonic acid on some dynamical aspects that could introduce kinetic differences, as observed experimentally); linoleic acid + O2 -> ? (an atomic-level study of the binding modes of linoleic acid to rabbit reticulocyte 15-rLO-1 is presented. Results are compared with binding of arachidonic acid to 15-rLO-1. Linoleic acid seems to adapt more easily to the enzyme structure and differs from arachidonic acid on some dynamical aspects that could introduce kinetic differences, as observed experimentally)
Names used: 15-rLO-1

Zhao, J.; ODonnell, V.B.; Balzar, S.; St Croix, C.M.; Trudeau, J.B.; Wenzel, S.E. 15-Lipoxygenase 1 interacts with phosphatidylethanolamine-binding protein to regulate MAPK signaling in human airway epithelial cells (2011), Proc. Natl. Acad. Sci. USA, 108, 14246-14251.
Organisms: Homo sapiens
Natural substrates and products: 15LO1 interacts with PEBP1 (phosphatidylethanolamine-binding protein)
Function: physiological function (high levels of 15LO1 interact with PEBP1 to displace Raf-1 and sustain MAPK/ERK activation)
Expression: up-regulated (15LO1 is highly expressed in fresh epithelial cells from severe asthmatic patients)
Source tissue: epithelial cell (airway epithelial cell)
Names used: 15-lipoxygenase 1; 15LO1

Deschamps, J.D.; Ogunsola, A.F.; Jameson, J.B.; Yasgar, A.; Flitter, B.A.; Freedman, C.J.; Melvin, J.A.; Nguyen, J.V.; Maloney, D.J.; Jadhav, A.; Simeonov, A.; Bomberger, J.M.; Holman, T.R. Biochemical and cellular characterization and inhibitor discovery of Pseudomonas aeruginosa 15-lipoxygenase (2016), Biochemistry, 55, 3329-3340 .
Organisms: Pseudomonas aeruginosa
Protein: loxA (Q9I4G8)
Natural substrates and products: arachidonate + O2 -> (5Z,8Z,11Z,13E)-(15S)-15-hydroperoxyicosa-5,8,11,13-tetraenoate
Substrates and products: alpha-linoleic acid + O2 -> ? (72% activity compared to arachidonate); arachidonate + O2 -> (5Z,8Z,11Z,13E)-(15S)-15-hydroperoxyicosa-5,8,11,13-tetraenoate (best substrate); dihomo-gamma-linolenic acid + O2 -> ? (44% activity compared to arachidonate); docosahexaenoic acid + O2 -> ? (72% activity compared to arachidonate); eicosadienoic acid + O2 -> ? (33% activity compared to arachidonate); eicosapentanoic acid + O2 -> ? (61% activity compared to arachidonate); gamma-linolenic acid + O2 -> ? (44% activity compared to arachidonate); linoleic acid + O2 -> (9Z,11E)-(13S)-13-hydroperoxy-octadeca-9,11-dienoate (78% activity compared to arachidonate); enzyme LoxA is capable of efficiently catalyzing the peroxidation of a broad range of free fatty acid substrates, e.g. arachidonate and linoleate with high positional specificity, indicating a 15-LOX, its mechanism includes hydrogen atom abstraction. LoxA also does not react with 5- or 15-15-hydroperoxyicosatetraenoates, or phosphoester fatty acids
Inhibitors (-): 1-(4-tert-butylphenyl)-4-[4-(diphenylmethoxy)piperidin-1-yl]butan-1-one; 1-[1-[4,4-bis(4-fluorophenyl)butyl]piperidin-4-yl]-1,3-dihydro-2H-benzimidazol-2-one; 1-[2-[bis(4-fluorophenyl)methoxy]ethyl]-4-(3-phenylpropyl)piperazine; 1-[4-[4-([[5-(3-chlorophenyl)furan-2-yl]methyl]amino)phenyl]piperazin-1-yl]ethan-1-one; 1-[bis(4-fluorophenyl)methyl]-4-[(2E)-3-phenylprop-2-en-1-yl]piperazine; 2-(4-chlorophenyl)-5-cyclohexyl-1,3,4-oxadiazole; 2-[4-[(1Z)-1,2-diphenylbut-1-en-1-yl]phenoxy]-N,N-dimethylethan-1-amine; 4,4'-(2,3-dimethylbutane-1,4-diyl)di(benzene-1,2-diol); 4-(3,4-dichlorophenyl)-N-methyl-1,2,3,4-tetrahydronaphthalen-1-amine; 4-[[5-(naphthalen-1-yl)-1,3,4-oxadiazol-2-yl]sulfanyl]but-2-yn-1-yl benzoate; 6-[4-([1,1'-biphenyl]-2-yl)piperazin-1-yl]-N-(1,2,3,4-tetrahydronaphthalen-1-yl)hexanamide; 7-cyclopentyl-5-(4-phenoxyphenyl)-7H-pyrrolo[2,3-d]pyrimidin-4-amine; 8-[4,4-bis(4-fluorophenyl)butyl]-1-phenyl-1,3,8-triazaspiro[4.5]decan-4-one; methyl 11,17-dimethoxy-18-[(3,4,5-trimethoxybenzoyl)oxy]yohimban-16-carboxylate; inhibitor library screening, none selectively targets LoxA over the human LOX isozymes, overview; N-[(5-bromo-8-hydroxy-5,6,7,8-tetrahydroquinolin-7-yl)(thiophen-2-yl)methyl]acetamide
IC50: 0.0041 mM for 8-[4,4-bis(4-fluorophenyl)butyl]-1-phenyl-1,3,8-triazaspiro[4.5]decan-4-one (pH 6.5, 2°C, recombinant His6-tagged enzyme); 0.0045 mM for 1-[bis(4-fluorophenyl)methyl]-4-[(2E)-3-phenylprop-2-en-1-yl]piperazine (pH 6.5, 2°C, recombinant His6-tagged enzyme); 0.0058 mM for 1-[1-[4,4-bis(4-fluorophenyl)butyl]piperidin-4-yl]-1,3-dihydro-2H-benzimidazol-2-one (pH 6.5, 2°C, recombinant His6-tagged enzyme); 0.0067 mM for 2-[4-[(1Z)-1,2-diphenylbut-1-en-1-yl]phenoxy]-N,N-dimethylethan-1-amine (pH 6.5, 2°C, recombinant His6-tagged enzyme); 0.008 mM for 1-[2-[bis(4-fluorophenyl)methoxy]ethyl]-4-(3-phenylpropyl)piperazine (pH 6.5, 2°C, recombinant His6-tagged enzyme); 0.0101 mM for 1-(4-tert-butylphenyl)-4-[4-(diphenylmethoxy)piperidin-1-yl]butan-1-one (pH 6.5, 2°C, recombinant His6-tagged enzyme); 0.011 mM for 4,4'-(2,3-dimethylbutane-1,4-diyl)di(benzene-1,2-diol) (pH 6.5, 2°C, recombinant His6-tagged enzyme); 0.0114 mM for 6-[4-([1,1'-biphenyl]-2-yl)piperazin-1-yl]-N-(1,2,3,4-tetrahydronaphthalen-1-yl)hexanamide (pH 6.5, 2°C, recombinant His6-tagged enzyme); 0.0131 mM for 4-(3,4-dichlorophenyl)-N-methyl-1,2,3,4-tetrahydronaphthalen-1-amine (pH 6.5, 2°C, recombinant His6-tagged enzyme); 0.0138 mM for methyl 11,17-dimethoxy-18-[(3,4,5-trimethoxybenzoyl)oxy]yohimban-16-carboxylate (pH 6.5, 2°C, recombinant His6-tagged enzyme); 0.0162 mM for 7-cyclopentyl-5-(4-phenoxyphenyl)-7H-pyrrolo[2,3-d]pyrimidin-4-amine (pH 6.5, 2°C, recombinant His6-tagged enzyme); 0.02 mM for 4-[[5-(naphthalen-1-yl)-1,3,4-oxadiazol-2-yl]sulfanyl]but-2-yn-1-yl benzoate (pH 6.5, 2°C, recombinant His6-tagged enzyme); 0.046 mM for 1-[4-[4-([[5-(3-chlorophenyl)furan-2-yl]methyl]amino)phenyl]piperazin-1-yl]ethan-1-one (pH 6.5, 2°C, recombinant His6-tagged enzyme); 0.078 mM for 2-(4-chlorophenyl)-5-cyclohexyl-1,3,4-oxadiazole (pH 6.5, 2°C, recombinant His6-tagged enzyme); 0.1 mM for N-[(5-bromo-8-hydroxy-5,6,7,8-tetrahydroquinolin-7-yl)(thiophen-2-yl)methyl]acetamide (pH 6.5, 2°C, recombinant His6-tagged enzyme)
KM: Michaelis-Menten steady-state kinetics; 0.007 mM for linoleic acid (pH 6.5, 22°C, recombinant His6-tagged enzyme); 0.012 mM for arachidonate (pH 6.5-7.0, 22°C, recombinant His6-tagged enzyme); 0.013 mM for arachidonate (pH 7.5, 22°C, recombinant His6-tagged enzyme)
kcat: 2-8 s-1 for linoleic acid (pH 6.5, 22°C, recombinant His6-tagged enzyme); 86 s-1 for arachidonate (pH 7.5, 22°C, recombinant His6-tagged enzyme); 157 s-1 for arachidonate (pH 7.0, 22°C, recombinant His6-tagged enzyme); 181 s-1 for arachidonate (pH 6.5, 22°C, recombinant His6-tagged enzyme)
kcat/KM: 0.0038 mM-1 s-1 for linoleic acid (pH 6.5, 22°C, recombinant His6-tagged enzyme); 0.0066 mM-1 s-1 for arachidonate (pH 7.5, 22°C, recombinant His6-tagged enzyme); 0.013 mM-1 s-1 for arachidonate (pH 7.0, 22°C, recombinant His6-tagged enzyme); 0.016 mM-1 s-1 for arachidonate (pH 6.5, 22°C, recombinant His6-tagged enzyme)
Function: physiological function (enzyme LoxA is a poor catalyst against phosphoester fatty acids, suggesting that LoxA is not involved in membrane decomposition. LoxA also does not react with 5- or 15-HETEs, indicating poor involvement in lipoxin production. The level of LoxA expression is increased when Pseudomonas aeruginosa undergoes the transition to a biofilm mode of growth, but LoxA is not required for biofilm growth on abiotic surfaces. LoxA does appear to be required for biofilm growth in association with the host airway epithelium, suggesting a role for LoxA in mediating bacterium-host interactions during colonization)
Expression: up-regulated (the level of LoxA expression is increased when Pseudomonas aeruginosa undergoes the transition to a biofilm mode of growth)
Localisation: extracellular (the enzyme is secreted)
pH optimum: 6.5 (assay at)
Temperature optimum: 22 °C (assay at)
Cloning: gene loxA, recombinant expression of N-terminally His6-tagged enzyme LoxA in Escherichia coli strain BL21(DE3)
Purification: recombinant N-terminally His6-tagged enzyme LoxA from Escherichia coli strain BL21(DE3) by nickel affinity chromatography
Names used: 15-lipoxygenase; LoxA

Droege, K.D.; Keithly, M.E.; Sanders, C.R.; Armstrong, R.N.; Thompson, M.K. Structural dynamics of 15-lipoxygenase-2 via hydrogen-deuterium exchange (2017), Biochemistry, 56, 5065-5074 .
Organisms: Homo sapiens
Protein: ALOX15B (O15296)
Natural substrates and products: arachidonate + O2 -> (5Z,8Z,11Z,13E)-(15S)-15-hydroperoxyicosa-5,8,11,13-tetraenoate; 15-LOX is a non-heme iron-containing dioxygenase that oxygenates polyunsaturated fatty acids (PUFA) containing cis,cis-1,4-pentadiene moieties
Substrates and products: specificity of phospholipid binding by 15-LOX-2, overview
Metals and ions: Ca2+ (Ca2+ binds to the PLAT domain of 15-LOX-2, resulting in a translocation from the cytosol to the membrane); Fe2+ (a non-heme iron-containing dioxygenase)
Function: conformational dynamics of native 15-LOX-2, mass spectrometric analysis, overview; physiological function (isozyme 15-LOX-2 reaction in intact cells: Ca2+ concentrations in the cell increase in response to stress. The Ca2+ binds to the PLAT domain of 15-LOX-2, resulting in a translocation from the cytosol to the membrane. 15-LOX-2 then binds its substrate arachidonate and oxygenates it to form (5Z,8Z,11Z,13E)-(15S)-15-hydroperoxyicosa-5,8,11,13-tetraenoate, 15-HpETE. 15-HpETE is further metabolized by downstream enzymes to form lipoxins, which initiate the resolution of inflammation)
Localisation: cytosol (Ca2+ binds to the PLAT domain of 15-LOX-2, resulting in a translocation from the cytosol to the membrane); membrane (Ca2+ binds to the PLAT domain of 15-LOX-2, resulting in a translocation from the cytosol to the membrane)
pH optimum: 7.5 (assay at)
Temperature optimum: 25 °C (assay at)
Cloning: recombinant expression of His6-tagged isozyme 15-LOX-2 in Escherichia coli strain Rossetta 2 (DE3), coexpression with Escherichia coli YjgD protein
Purification: recombinant His6-tagged isozyme 15-LOX-2 from Escherichia coli strain Rossetta 2 (DE3) by cobalt affinity chromatography, ultrafiltration, and gel filtration
Names used: 15-lipoxygenase-2; 15-LOX-2

Ackermann, J.A.; Hofheinz, K.; Zaiss, M.M.; Kroenke, G. The double-edged role of 12/15-lipoxygenase during inflammation and immunity (2017), Biochim. Biophys. Acta, 1862, 371-381 .
Organisms: Homo sapiens, Mus musculus
Protein: ALOX15 (P16050) [Homo sapiens]; Alox15 (P39654) [Mus musculus]
Natural substrates and products: arachidonate + O2 -> (5Z,8Z,11Z,13E)-(15S)-15-hydroperoxyicosa-5,8,11,13-tetraenoate [Homo sapiens, Mus musculus]; human 15-LOX type 1 (ALOX15) is a predominantly 15-lipoxygenating enzyme, which produces only little amounts of (5Z,8Z,10E,14Z)-(12S)-12-hydroperoxyicosa-5,8,10,14-tetraenoate (ratio of 9:1) [Homo sapiens]
Substrates and products: the enzymatic peroxidation reaction consists of four consecutive steps: At first a hydrogen atom is stereoselectively abstracted from one of the bisallylic methylene-groups forming an enzyme-bound radical. Secondly one of the two associated cis-double bonds is rearranged and forms a conjugated cis-trans-diene. Consecutively a peroxy radical is produced by inserting molecular oxygen. Finally the radical is reduced by antarafacial re-inserting of a hydrogen atom. The resulting product of this peroxidation reaction depends on the respective fatty acid, which is used as a substrate [Homo sapiens, Mus musculus]
Metals and ions: Fe2+ (a non-heme iron in the active side) [Homo sapiens, Mus musculus]
Function: evolution (gene ALOX15 encodes for human 15-LOX type 1 and murine 12/15-LOX. Although the encoded enzymes display slightly different specificities (15- versus 12-lipoxygenating activity), these proteins represent evolutionary and functionally closely-related enzymes that share a high degree of sequence similarity. Of note, these 12/15LOXs that are encoded by the ALOX15 genes have separated from other LOXs early during evolution, although they share close biochemical properties with other LOXs such as ALOX12 or ALOX15B) [Homo sapiens, Mus musculus]; physiological function (12/15-LOX is implicated in the pathogenesis of multiple chronic inflammatory diseases, and its physiologic functions seem to include potent immune modulatory properties that physiologically contribute to the resolution of inflammation and the clearance of inflammation-associated tissue damage. 12/15-LOXs are also involved in the synthesis of lipoxins, which likewise act as anti-inflammatory, pro-resolving mediators. Inflammatory eicosanoids are produced by eosinophils in a 12/15-LOX dependent manner. Docosahexaenoic acid (DHA) is a further substrate of 12/15-LOX. The oxidation of DHA leads to the production of 17S-hydroxy-DHA, an anti-inflammatory mediator, which can be further metabolized into highly active and potent anti-inflammatory resolvins and protectins. 12/15-LOX can metabolize not only free PUFAs, but also PUFAs esterified to membrane-bound phospholipids as well as PUFAs within cholesterol esters. 12/15-LOX-derived mediators as regulators of inflammation, role of 12/15-LOX during inflammation, detailed overview. 12/15-LOX activity in residentmacrophages interferes with theMFG-E8-dependent uptake of apoptotic cells (ACs) by inflammatory, immune-competent phagocytes and thereby fosters the non-immunogenic clearance of ACs, whereas 12/15-LOX-derived lipoxins directly increase the non-inflammatory uptake of dying cells. Possible role of 12/15-LOX in atherosclerosis) [Mus musculus]
Expression: up-regulated (12/15-LOX mRNA expression in cultured aortic smooth muscle cells is upregulated by angiotensin II, ATII. ATII also stimulates production of LOX-derived HETEs in arterial vessels and the kidney) [Mus musculus]
Source tissue: aortic smooth muscle cell [Mus musculus]; dendritic cell (immature) [Mus musculus]; eosinophil [Mus musculus]; epithelial cell [Mus musculus]; kidney [Mus musculus]; macrophage (resident peritoneal) [Mus musculus]; not in peripheral monocytes [Mus musculus]; pancreatic islet [Mus musculus]; respiratory system [Mus musculus]; reticulocyte [Mus musculus]
Subunits: lipoxygenases are composed of a N-terminal beta-barrel domain and a larger C-terminal catalytic domain harboring a non-heme iron in its active side [Homo sapiens, Mus musculus]
Cloning: gene ALOX15, located on the short arm of chromosome 11 [Mus musculus]; gene ALOX15, located on the short arm of chromosome 17 [Homo sapiens]
Names used: 12/15-lipoxygenase [Mus musculus]; 12/15-LOX [Mus musculus]; 15-lipoxygenase type 1 [Homo sapiens]; 15-LOX type 1 [Homo sapiens]; Alox15 [Homo sapiens, Mus musculus]

Pelcman, B.; Sanin, A.; Nilsson, P.; Schaal, W.; Olofsson, K.; Krog-Jensen, C.; Forsell, P.; Hallberg, A.; Larhed, M.; Boesen, T.; Kromann, H.; Claesson, H.E. N-Substituted pyrazole-3-carboxamides as inhibitors of human 15-lipoxygenase (2015), Bioorg. Med. Chem. Lett., 25, 3017-3023 .
Organisms: Homo sapiens
Protein: ALOX15 (P16050)
Natural substrates and products: arachidonate + O2 -> (5Z,8Z,11Z,13E)-(15S)-15-hydroperoxyicosa-5,8,11,13-tetraenoate (best substrate)
Inhibitors (-): 1-(3-chlorobenzoyl)-N-(2-chlorophenyl)-1H-pyrazole-3-carboxamide; 1-acetyl-N-(3,4-dichlorophenyl)-1H-pyrazole-3-carboxamide; 1-benzyl-N-(2-chlorophenyl)-1H-pyrazole-3-carboxamide; 1-[(2H-1,3-benzodioxol-5-yl)carbamothioyl]-N-(2-chloro-4-fluorophenyl)-1H-pyrazole-3-carboxamide; 4-chlorophenyl 3-[(2-chlorophenyl)carbamoyl]-1H-pyrazole-1-carboxylate; 5-butyl-N3-(2-chloro-4-fluorophenyl)-N1-hexyl-1H-pyrazole-1,3-dicarboxamide; ethyl 6-([3-[(2-chloro-4-fluorophenyl)carbamoyl]-1H-pyrazole-1-carbonyl]amino)hexanoate; N-substituted pyrazole-3-carboxamides as inhibitors of human 15-lipoxygenase, overview. No inhibition by 7h and 10a; N-(2-chloro-4-fluorophenyl)-1-(dimethylsulfamoyl)-1H-pyrazole-3-carboxamide; N-(2-chloro-4-fluorophenyl)-1-(phenylacetyl)-1H-pyrazole-3-carboxamide; N-(2-chloro-4-fluorophenyl)-1-methyl-1H-pyrazole-3-carboxamide; N-(2-chloro-4-fluorophenyl)-1-[3-(trifluoromethyl)benzene-1-sulfonyl]-1H-pyrazole-3-carboxamide; N1-(2H-1,3-benzodioxol-5-yl)-N-3-(2-chloro-4-fluorophenyl)-1H-pyrazole-1,3-dicarboxamide; N1-butyl-N3-(2-chlorophenyl)-N3-methyl-1H-pyrazole-1,3-dicarboxamide; N3-(2,2-difluoro-2H-1,3-benzodioxol-4-yl)-N1-hexyl-5-methyl-1H-pyrazole-1,3-dicarboxamide; N3-(2-chloro-4-fluorophenyl)-N1-hexyl-4-methyl-1H-pyrazole-1,3-dicarboxamide; N3-(2-chloro-4-fluorophenyl)-N1-pentyl-1H-pyrazole-1,3-dicarboxamide; N3-(2-chlorophenyl)-N1,N1-dimethyl-1H-pyrazole-1,3-dicarboxamide
Names used: 15-lipoxygenase; 15-lipoxygenase-1; 15-LOX-1

Pelcman, B.; Sanin, A.; Nilsson, P.; No, K.; Schaal, W.; Oehrman, S.; Krog-Jensen, C.; Forsell, P.; Hallberg, A.; Larhed, M.; Boesen, T.; Kromann, H.; Vogensen, S.B.; Groth, T.; Claesson, H.E. 3-Substituted pyrazoles and 4-substituted triazoles as inhibitors of human 15-lipoxygenase-1 (2015), Bioorg. Med. Chem. Lett., 25, 3024-3029 .
Organisms: Homo sapiens
Protein: ALOX15 (P16050)
Natural substrates and products: arachidonate + O2 -> (5Z,8Z,11Z,13E)-(15S)-15-hydroperoxyicosa-5,8,11,13-tetraenoate (best substrate)
Inhibitors (-): 2-(1H-pyrazol-3-yl)-1,3-benzoxazole; 4,5-dichloro-N-(2-chloro-4-fluorophenyl)-1H-pyrazole-3-carboxamide; 4-amino-N-(2-chloro-4-fluorophenyl)-1H-pyrazole-3-carboxamide; 4-bromo-5-chloro-N-(2-chloro-4-fluorophenyl)-1H-pyrazole-3-carboxamide; 4-bromo-N-(2-chloro-4-fluorophenyl)-1H-pyrazole-3-carboxamide; 4-butyl-N-(2-chloro-4-fluorophenyl)-1H-pyrazole-3-carboxamide; 4-chloro-N-(2-chloro-4-fluorophenyl)-1H-pyrazole-3-carboxamide; 4-chloro-N-(2-chloro-4-fluorophenyl)-5-(difluoromethyl)-1H-pyrazole-3-carboxamide; 4-chloro-N-(2-chloro-4-fluorophenyl)-5-(trifluoromethyl)-1H-pyrazole-3-carboxamide; 5-amino-N-(2-chloro-4-fluorophenyl)-1H-pyrazole-3-carboxamide; 5-chloro-2-(1H-pyrazol-3-yl)-1,3-benzoxazole; 5-chloro-N-(2-chloro-4-fluorophenyl)-1H-pyrazole-3-carboxamide; 5-fluoro-2-(1H-pyrazol-3-yl)-1,3-benzoxazole; 5-tert-butyl-N-(2-chloro-4-fluorophenyl)-1H-pyrazole-3-carboxamide; 6-chloro-2-(1H-pyrazol-3-yl)-1,3-benzoxazole; 6-chloro-2-(4,5-dichloro-1H-pyrazol-3-yl)-1,3-benzoxazole; 6-chloro-2-(5-chloro-1H-pyrazol-3-yl)-1,3-benzoxazole; 6-fluoro-2-(1H-pyrazol-3-yl)-1,3-benzoxazole; 3-substituted pyrazoles and 4-substituted triazoles as inhibitors of human 15-lipoxygenase-1, overview. The 1N-substituent is not essential for activity or selectivity. Additional halogen substituents on the pyrazole ring increase activity. Further development leads to triazole-4-carboxanilides and 2-(3-pyrazolyl) benzoxazoles, which are potent and selective 15-LOX-1 inhibitors; N-(2,4-dichlorophenyl)-1H-pyrazole-3-carboxamide; N-(2,5-dichlorophenyl)-1H-pyrazole-3-carboxamide; N-(2-chloro-4-fluorophenyl)-1H-pyrazole-3-carboxamide; N-(2-chloro-4-fluorophenyl)-4,5-bis(trifluoromethyl)-1H-pyrazole-3-carboxamide; N-(2-chloro-4-fluorophenyl)-4-(trifluoromethyl)-1H-pyrazole-3-carboxamide; N-(2-chloro-4-fluorophenyl)-4-fluoro-1H-pyrazole-3-carboxamide; N-(2-chloro-4-fluorophenyl)-4-iodo-1H-pyrazole-3-carboxamide; N-(2-chloro-4-fluorophenyl)-4-methyl-1H-pyrazole-3-carboxamide; N-(2-chloro-4-fluorophenyl)-4-methyl-5-(trimethylsilyl)-1H-pyrazole-3-carboxamide; N-(2-chloro-4-fluorophenyl)-4-nitro-1H-pyrazole-3-carboxamide; N-(2-chloro-4-fluorophenyl)-4-phenyl-1H-pyrazole-3-carboxamide; N-(2-chloro-4-fluorophenyl)-4-[(methanesulfonyl)amino]-1H-pyrazole-3-carboxamide; N-(2-chloro-4-fluorophenyl)-5-(difluoromethyl)-1H-pyrazole-3-carboxamide; N-(2-chloro-4-fluorophenyl)-5-(trifluoromethyl)-1H-pyrazole-3-carboxamide; N-(2-chloro-4-fluorophenyl)-5-iodo-1H-pyrazole-3-carboxamide; N-(2-chloro-4-fluorophenyl)-5-methyl-1H-pyrazole-3-carboxamide; N-(2-chloro-4-fluorophenyl)-5-nitro-1H-pyrazole-3-carboxamide; N-(2-chloro-4-fluorophenyl)-5-[(methanesulfonyl)amino]-1H-pyrazole-3-carboxamide; N-(2-chlorophenyl)-1H-pyrazole-3-carboxamide; N-(2-chlorophenyl)-N-methyl-1H-pyrazole-3-carboxamide; N-(3,4-dichlorophenyl)-1H-pyrazole-3-carboxamide; N-(4-fluorophenyl)-1H-pyrazole-3-carboxamide; N-(5-chloro-1,3-thiazol-2-yl)-1H-pyrazole-3-carboxamide; N-(5-chloropyridin-2-yl)-1H-pyrazole-3-carboxamide; N-(5-fluoropyridin-2-yl)-1H-pyrazole-3-carboxamide; N-(7-fluoroquinolin-3-yl)-1H-pyrazole-3-carboxamide; N-(isoquinolin-3-yl)-1H-pyrazole-3-carboxamide; N-(pyridin-2-yl)-1H-pyrazole-3-carboxamide; N-(pyridin-3-yl)-1H-pyrazole-3-carboxamide; N-(pyridin-4-yl)-1H-pyrazole-3-carboxamide; N-(quinolin-2-yl)-1H-pyrazole-3-carboxamide; N-(quinolin-3-yl)-1H-pyrazole-3-carboxamide; N-(quinolin-6-yl)-1H-pyrazole-3-carboxamide; N-benzyl-1H-pyrazole-3-carboxamide; N-phenyl-1H-pyrazole-3-carboxamide; N-[4-(trifluoromethyl)phenyl]-1H-pyrazole-3-carboxamide; N-[4-fluoro-2-(trifluoromethyl)phenyl]-1H-pyrazole-3-carboxamide
Cloning: recombinant expression of 15-LOX-1 in Spodoptera frugiperda SF9 cells
Names used: 15-lipoxygenase; 15-lipoxygenase-1; 15-LOX-1